Pathway figure: NGF-induced TrkA/CD44 association is involved in tumor aggressiveness and resistance to lestaurtinib
Paper: NGF-induced TrkA/CD44 association is involved in tumor aggressiveness and resistance to lestaurtinib. Léo Aubert, et al. Oncotarget. 2015 Apr 30;6(12):9807-9819. PMC4496399, F6
Possible Homo sapiens genes, matched automatically to the figure's text: CD44, NGF, RHOC, RHOA

Caption: Lestaurtinib inhibits the kinase activity of TrkA and phospho-TrkA-dependent downstream signaling including Akt. However, a phospho-TrkA-independent pathway that uses CD44 signaling may serve as an alternative pathway to strengthen tumor aggressiveness and to escape lestaurtinib inhibition.
